Pathway figure: Thyrotropin-releasing hormone signaling
Paper: Desensitization, Trafficking, and Resensitization of the Pituitary Thyrotropin-Releasing Hormone Receptor. Patricia M. Hinkle, et al. Front Neurosci. 2012;6:180. PMC3521152, F2
Text mining of the figure suggests these Homo sapiens genes: TRH, PRKCA, PLCB1, PRKCZ, MAPK1, MAPK8, PRKD3, PRKCQ, MAPK11, MAPK14, PRKCE, MAPK12, PRKCI, MAPK3, PRKCD, MAPK9, MAPK10, PRKCB, PRKCG, MAPK13, PRKCH

Caption: Thyrotropin-releasing hormone signaling. TRH mobilizes intracellular calcium and activates protein kinase C through a well-characterized, Gq/11-dependent pathway. Phospholipase Cβ1, which is activated primarily by Gα-GTP subunits, is the major effector in pituitary cells. Intracellular calcium and protein kinase C initiate multiple responses including activation of MAP kinase and regulation of ion channels.
